Endosulfan (part 2 of 2)
Rattus norvegicus, Comparative Toxicogenomics Database, MeSH D004726

- Pdia4, Pdia5, Pdia6, Pdp2, Pdrg1, Pdxp, Pef1, Peli3, Per1, Perm1, Pex14, Pex6, Pfkfb3, Pfkfb4, Pfkp, Pfn2, Pgap2, Pgm5, Pgp, Pgrmc1, Pgrmc2, Phf13, Phf19, Phf21b, Phf7, Phgdh, Phlda1, Phospho1, Pi4k2b, Piezo2, Piga, Pik3ip1, Pim1, Pim3, Pip4p1, Piwil2, Pkm, Pkmyt1, Pkn3, Pla2g2e, Pla2g4b, Pla2g4f, Pla2g6, Pla2g7, Plaat5, Plaur, Plcd4, Plcxd2, Plekha4, Plekhd1, Plekhf1, Plekhn1, Plet1, Plk3, Plp1, Plpp5, Plpp7, Plxdc1, Pmfbp1, Pmm2, Pmp22, Pnpla4, Poc1a, Poc5, Podxl, Pola2, Polg2, Polr1d, Polr1e, Polr2h, Polr2i, Polr3e, Polr3g, Pom121, Pomc, Pop7, Pp2d1, Ppan, Ppard, Pparg, Ppargc1b, Ppcs, Ppef1, Ppif, Ppm1h, Ppp1r14c, Ppp1r15a, Ppp1r1a, Ppp2r3b, Pprc1, Prag1, Pram1, Prdm1, Prdx1, Prdx5, Prdx6, Prkar1b, Prkch, Prkrip1, Prmt6, Procr, Prr15, Prr5, Prr5l, Prrg2, Prrt3, Prss32, Prss36, Prss46, Psmb11, Psmb5, Psmd5, Psmd9, Psmg4, Ptges2, Ptgir, Ptgr1, Pth1r, Ptov1, Ptpn3, Ptpn6, Ptpre, Ptprn, Ptpru, Ptrh1, Ptrh2, Ptrhd1, Pum3, Pvr, Pwwp2b, Pygm, Qsox1, Qsox2, Qtrt1, R3hdm1, Rab24, Rab32, Rab33a, Rab3a, Rab3il1, Rab5if, Rab7b, Rab9b, Rad17, Rad23b, Rad51, Rad9a, Rad9b, Radil, Raet1e (PMID 29391264)
- Ramp2, Rangap1, Rap1gap, Rapsn, Rasa2, Rasa4, Rasd1, Rasip1, Rasl10b, Rassf2, Rassf5, Rassf8, Rbm11, Rbm14, Rbm15, Rbm19, Rbm33, Rbm38, Rbm39, Rbm47, Rbm48, Rbpjl, Rcc2, Rcn3, Rdh14, Reep4, Rell2, Reln, Repin1, Ret, Rfc5, Rgs16, Rgs2, Rgs9, Rhbdd3, Rhbdf2, Rhof, Rhpn2, Riok3, Riox1, Ripk3, Rnf126, Rnf145, Rnf151, Rnf157, Rnf185, Rnf186, Rnf207, Rnf227, Rnft2, Rnh1, Rora, Rpa2, Rpf2, Rpl18, Rpl18a, Rpl28, Rpl29, Rpl36, Rplp1, Rplp2, Rpn1, Rpp25, Rpp38, Rps10, Rps20, Rps4x-ps13, Rps6ka2, Rps6ka5, Rragb, Rragd, Rrp12, Rrp8, Rrp9, Rrs1, Rsad2, Rsrp1, RT1-CE10, RT1-CE3, RT1-M6-2, RT1-T24-1, Rtf1, Rtn4r, Rubcnl, Runx1, Rusc2, Rxrb, S100b, Samd4a, Sap30l, Sapcd2, Saraf, Sars1, Sat1, Sat2, Scn4a, Scpep1, Scube2, Sdad1, Sdcbp2, Sdf2l1, Sdr16c6, Sdsl, Sec11c, Sec14l3, Sec16a, Sec23b, Sec61a1, Sec61b, Sel1l, Selenos, Selp, Sema3c, Sema3e, Sema5b, Sema6a, Septin11, Septin3, Septin5, Serinc2, Serpine1, Serpine2, Sesn2, Sf3b5, Sfn, Sft2d3, Sfxn4, Sfxn5, Sgca, Sgf29, Sgk2, Sgtb, Sh2b2, Sh3bp2, Sh3bp4, Sh3rf3, Shb, Shc2, Shc4, Shmt2, Siah2, Sigirr, Siglecg, Sigmar1, Sik1, Sipa1l2, Sirt4, Siva1, Slc11a1, Slc12a1 (PMID 29391264)
- Slc15a1, Slc16a11, Slc16a12, Slc16a14, Slc16a3, Slc16a5, Slc16a6, Slc17a3, Slc1a4, Slc1a5, Slc1a6, Slc20a1, Slc20a2, Slc23a2, Slc23a3, Slc24a4, Slc25a19, Slc25a22, Slc25a24, Slc25a27, Slc25a33, Slc25a37, Slc25a38, Slc25a45, Slc27a3, Slc27a4, Slc29a1, Slc29a2, Slc2a1, Slc2a13, Slc30a1, Slc33a1, Slc35b1, Slc35c2, Slc35e1, Slc35e4, Slc35f5, Slc35f6, Slc36a1, Slc37a2, Slc38a1, Slc38a7, Slc39a7, Slc3a2, Slc41a3, Slc43a2, Slc44a3, Slc4a10, Slc4a11, Slc5a10, Slc5a11, Slc6a14, Slc6a15, Slc6a6, Slc6a7, Slc6a9, Slc7a1, Slc7a11, Slc7a5, Slc7a6os, Slx9, Smg8, Smg9, Smox, Smug1, Smyd4, Smyd5, Snai1, Snap91, Snd1, Snrk, Snrpa, Sntb2, Snu13, Snx15, Snx24, Snx32, Snx8, Soat1, Sorbs3, Sorcs1, Sorcs2, Sord, Sost, Sowahb, Sox17, Sox7, Sp6, Spata1, Spata25, Spatc1, Spcs2, Spcs3, Spef1, Speg, Spi1, Spin2a, Spire2, Spmip1, Spmip8, Spns1, Spp1, Spring1, Sprr1a, Spsb1, Spsb2, Sqstm1, Srd5a1, Srgn, Srp68, Ssc4d, Ssh2, Ssmem1, Ssr1, Ssr2, St6gal1, Stac3, Stap1, Star, Stbd1, Stc2, Steap1, Steap3, Sting1, Stk10, Stk11ip, Stk26, Stk32c, Stn1, Stoml1, Stra6l, Sts, Stub1, Stx3, Sun2, Susd5, Suv39h2, Sybu, Syngr1, Sys1, Syt11, Syt13, Syvn1, Tab1, Tacstd2, Taf1c, Taf6l, Tafa5, Taldo1, Tap2 (PMID 29391264)
- Tas1r3, Tbc1d2, Tbc1d20, Tbc1d4, Tbc1d9, Tbcc, Tbl2, Tbrg1, Tbx19, Tbx3, Tbx6, Tcea1, Tceanc, Tcp11l2, Tdh, Tdp1, Tdrd12, Tec, Tecpr1, Tedc1, Tedc2, Tenm4, Tesc, Tesmin, Testin, Tex264, Tex30, Tex38, Tfap2c, Tfap4, Thap2, Thap7, Thbd, Them6, Thnsl1, Thoc3, Timm10, Timm13, Timm29, Timm9, Tkt, Tlnrd1, Tma16, Tmbim1, Tmcc1, Tmcc2, Tmco4, Tmed1, Tmed3, Tmed9, Tmem107, Tmem11, Tmem115, Tmem116, Tmem120b, Tmem150b, Tmem151b, Tmem167b, Tmem169, Tmem170b, Tmem176a, Tmem185b, Tmem198b, Vma12, Tmem201, Tmem202, Tmem209, Tmem222, Tmem258b, Tmem26, Cdc50b, Tmem35a, Tmem41a, Tmem41b, Tmem62, Tmem80, Tmem81, Tmub1, Tnfaip8l1, Tnfrsf21, Tnfrsf26, Tnfsf8, Tnfsf9, Tnik, Tollip, Tomm6, Tonsl, Trabd, Traf2, Trank1, Trappc14, Trappc5, Trem2, Trib3, Trim10, Trim17, Trim35, Trim39, Trim45, Trim54, Trim63, Trim7, Trim80, Triqk, Trmt1, Trmt61a, Trpm1, Trpv1, Trpv2, Trub2, Tsc2, Tsen54, Tsku, Tspan15, Tspan31, Tspan5, Tsr3, Tssc4, Tssk4, Tssk6, Ttc7a, Ttc9, Ttll3, Ttyh1, Tuba3a, Tubb6, Tvp23a, Twf2, Twnk, Txk, Txndc11, Txnl4b, Txnrd1, Uap1, Uap1l1, Uba5, Ubald2, Ubap1, Ubap1l, Ubash3b, Ube2g2, Ube2j1, Ube2o, Ube2q2l, Ube2s, Ube2t, Ube4b, Ubiad1, Ubtd1, Ubxn8 (PMID 29391264)
- Uchl1, Uchl3, Uck2, Ufm1, Ugdh, Ugt2b1, Ugt2b35, Unc13d, Unc5b, Uprt, Uqcc2, Uqcc4, Uso1, Usp1, Usp10, Usp13, Usp31, Usp36, Usp49, Utp6, Vamp2, Vars1, Vat1, Vax2, Vbp1, Vcf1, Vegfa, Vegfb, Vgf, Vldlr, Vmo1, Vps37b, Vsx2, Vwa1, Vwa5b2, Wars1, Wbp11, Wdr12, Wdr18, Wdr43, Wdr45, Wdr83, Wdr89, Wdr91, Wdr97, Wee1, Wfdc1, Wfdc21, Wfikkn1, Wfs1, Wif1, Wscd1, Wwc2, Xbp1, Xpot, Xrcc2, Xrcc3, Yars1, Yars2, Ybx2, Ybx3, Yipf2, Yipf5, Yod1, Ypel5, Yrdc, Chchd2l2, Zbtb18, Zbtb2, Zbtb21, Zbtb7b, Zc3h10, Zc3h12d, Zc3h6, Zc3h8, Zcchc3, Zdhhc7, Zfand2a, Zfand2b, Zfat, Zfhx2, Zfp1, Zfp142, Zfp180, Zfp280b, Zfp334, Zfp358, Zfp385b, Zfp394, Zfp414, Zfp428, Zfp503, Zfp52, Zfp524, Zfp563, Zfp583, Zfp593, Zfp598, Zfp707, Zfp746, Zfp787, Zfp865, Zfp879, Zfp93, Zfp772, Zfpl1, Zfpm1, Zfr2, Zfyve21, Zmynd19, Znrd2, Zpbp2, Zranb2, Zranb3, Zrsr2-ps1, Zwint (PMID 29391264)
- Atp1b1, Bcap31, Calm1, Calr, Canx, Cd4, Cdipt, Cdo1, Cryab, Cul1, Dnajb1, Eif2s1, Ero1a, Fbxo2, Gnai1, Gucy1b1, Hspa2, Hspa5, Hsph1, Hyou1, Impa1, Ippk, Itgam, Itgb2, Jam3, Kcnmb2, Lrrc4, Mapk10, Mir132, Mir199a2, Mtm1, Mtmr14, Nfe2l2, Npr1, Os9, Patj, Pik3ca, Ppp1ca, Ppp3r1, Prkcz, Rab13, Rbx1, Rnf5, RT1-Bb, Sar1a, Sec24c, Sec63, Ssr4, Svip, Sympk, Tram1, Trpc6, Ube2d1, Ube2g1, Ubqln4, Vcp (PMID 31464424)
- Esr1, Igf1, Muc1 (PMID 28559116)
- Dnmt3a, Dnmt3b (PMID 35114330)
- Il1b, Tnf (PMID 27092634)
- Nos1, Nos2 (PMID 20471459)
- Nqo1 (PMID 22146149)
- Pgr (PMID 10397250)
- Prl (PMID 12030773)

Endosulfan affects the expression of mRNA:
- Aacs, Aadat, Abca2, Acat2, Acot13, Acss2, Adamts14, Adamtsl5, Adgrg6, Akap12, Aldh1l2, Angptl8, Ankrd37, Arhgap8, Bambi, Bet1l, Bok, Cacna1b, Calr, Card10, Ccn2, Cd24, Cd300lf, Cd36, Cdh17, Cdhr1, Cdo1, Coro2a, Coro6, Creb3l1, Creld2, Cxcl1, Cyp27a1, Cyp2b1, Cyp4a3, Cyp51, Cytip, Dag1, Derl3, Des, Dgat2, Dhcr7, Dhrs3, Duoxa1, Efna1, Enpp1, Entpd7, Ephx1, Erg28, Esrrg, Eva1c, Fam43a, Fasn, Fblim1, Fdft1, Fdps, Fjx1, Flt4, Flvcr2, Fosb, G0s2, Gale, Galm, Garin1b, Gdpd5, Gem, Gfpt1, Glrx, Gmppb, Gramd2a, Hivep3, Hmgcr, Hmgcs1, Hs2st1, Hs3st1, Hsd17b7, Hsd3b1, Hspa5, Hyou1, Idh1, Idi1, Igfbp4, Il1rl1, Il33, Insig1, Itgal, Kazald1, Kctd14, Kdelr2, Kdelr3, Klc3, Krt80, Krtcap2, Lama3, Ldlr, Lhx9, Lif, Lman1, Lmcd1, Lpar3, Lrfn3, Lrrc3, Lrrk2, Mfsd2a, Mmab, Mmp11, Msmo1, Mvd, Mvk, Nbl1, Nfe2, Nnat, Nppb, Nr5a2, Nrg1, Olfml2a, P2ry6, Palm, Pdgfb, Pdlim4, Pik3c2b, Plekha7, Plekhb1, Plxnd1, Pmepa1, Pmvk, Prkaa2, Prrc1, Prss53, Pycr1, Ranbp17, Rarb, Rasl11a, Rem2, Rhov, Ropn1l, Rtp3, Saxo2, Sc5d, Scd2, Sec22b, Sema3b, Serp1, Sh3gl3, Shmt1, Shroom3, Slc17a9, Slc31a2, Slc40a1, Slc6a12 (PMID 29391264)
- SLCO1A2, Sqle, Stard4, Stc1, Synpo2, Sytl2, Tbkbp1, Tbxa2r, Tcirg1, Tgm2, Timp3, Tinagl1, Tlcd1, Tm7sf2, Tma7, Tmem252, Tmem254, Tmem39a, Tnfrsf9, Tnfsf18, Ttc22, Ttc36, Ttc39a, Tubb3, Usp43, Xylb (PMID 29391264)
- Adora1, Adrb1, Akt1, Atp2a2, Bax, Capn2, Casp12, Cd274, Cd40, Cd8a, Cd99, Cdh1, Cdh2, Cds1, Cldn2, Cntn1, Cntn2, Creb5, Dnajc3, Erlec1, Ern1, F11r, Gad2, Gna13, Gnaq, Ikbkg, Inpp1, Ip6k2, Ipmk, Itpk1, Itpr1, Kcnj8, Llgl2, Lrrc4c, Mag, Magi1, Map2k7, Mbtps1, Mir328b, Mir488, Mir592, Mirlet7e, Nectin2, Nfasc, Nfatc4, Ngly1, Nploc4, Nrcam, Ntng2, Pals1, Pard6a, Pde2a, Pde5a, Pi4k2a, Pip4k2b, Plcb1, Plcg2, Ppip5k1, Preb, Prkcg, Prkcsh, Rad23a, Rgs2, Rhoa, Sdc3, Sel1l, Skp1, Slc25a4, Src, Srf, Stt3b, Stub1, Tjap1, Tjp3, Ubxn6, Vasp, Vcam1 (PMID 31464424)

Endosulfan results in increased expression of protein:
- Atp1b1, Calr, Canx, Cntn2, Cttn, Gad2, Gnaq, Hsp90b1, Hspa5, Hsph1, Impa1, Mag, Mapk1, Mapk10, Ncam1, P4hb, Pdia3, Pip4k2b, Ppp2ca, Prkcg, Prkcsh, Rhoa, Slc25a4, Slc8a2, Vcp (PMID 31464424)
- Acta2, Esr1, Hoxa1 (PMID 22198180)
- Gh1, Lhb (PMID 20471459)
- Ncor2, Pgr (PMID 25486513)
- Grin1 (PMID 28975519)
- Hoxa10 (PMID 31550491)
- Mki67 (PMID 28935589)

Endosulfan results in decreased expression of protein:
- Esr1, Pgr (PMID 18790044)
- Grin2a, Grin2b (PMID 28975519)
- Hoxa10, Ncoa1 (PMID 25486513)
- Prl, Tshb (PMID 20471459)
- Ar (PMID 28935589)
- Creb1 (PMID 34089567)
- Gja1 (PMID 11767051)
- L1cam (PMID 31464424)

Endosulfan results in increased activity of protein:
- Cat, Gpx1 (PMID 15337585)
- Ggt1, Sord (PMID 8588293)
- Plat, Serpine1 (PMID 21804306)
- Esr1 (PMID 17174995)
- Esr2 (PMID 9860891)
- G6pd (PMID 7900959)
- G6pd (PMID 2272657)
- Si (PMID 6180524)

Endosulfan affects the expression of protein:
- Calm1, Fbxo2, Gnai1, Myh10, Ppp1ca, Rbx1, Sar1a, Skp1 (PMID 31464424)
- Ctnnb1, Wnt7a (PMID 26911934)

Endosulfan results in decreased activity of protein:
- Got1, Gpt (PMID 3388749)
- Mapk1, Mapk3 (PMID 11767051)
- Ache (PMID 7900959)
- Gsr (PMID 2272657)
- Hsd3b1 (PMID 11225895)
- Sord (PMID 11692196)

Endosulfan results in decreased expression of protein modified form:
- Creb1, Dnm1l, Mapk1, Mapk3 (PMID 34089567)

Endosulfan results in increased phosphorylation of protein:
- Mapk1, Mapk3 (PMID 15531431)
- Gja1 (PMID 8020150)
- Rela (PMID 27092634)

Endosulfan binds to protein:
- Ar (PMID 14565775)
- Esr2 (PMID 19913605)

Endosulfan affects the methylation of promoter alternative form:
- Esr1 (PMID 28559116)

Endosulfan results in decreased methylation of promoter:
- Esr1 (PMID 28559116)

Endosulfan results in increased expression of mRNA alternative form:
- Esr1 (PMID 28559116)

Endosulfan affects the localization of protein:
- Gja1 (PMID 8020150)

Endosulfan results in decreased phosphorylation of protein:
- Gja1 (PMID 8020150)

Endosulfan affects the methylation of gene:
- Hoxa10 (PMID 35114330)

Endosulfan results in increased secretion of protein:
- Prl (PMID 12030773)

Interactions in context:
- [Endosulfan co-treated with Malathion] results in decreased activity of ACHE protein (PMID 2380476)
- [Endosulfan results in increased activity of CASP2 protein] which results in increased cleavage of BECN1 protein (PMID 30796443)
- Endosulfan results in increased cleavage of and results in increased activity of CASP2 protein (PMID 30796443)
- Endosulfan results in increased cleavage of and results in increased activity of CASP3 protein (PMID 30796443)
- PRKCD affects the reaction [Endosulfan results in increased cleavage of and results in increased activity of CASP3 protein] (PMID 30796443)
- Endosulfan results in increased cleavage of and results in increased activity of CASP8 protein (PMID 30796443)
- Endosulfan results in increased cleavage of and results in increased activity of CASP9 protein (PMID 30796443)
- CREB1 protein promotes the reaction [[Endosulfan co-treated with Drugs, Chinese Herbal] results in increased expression of CREB1 protein modified form] (PMID 34089567)
- CREB1 protein promotes the reaction [[Endosulfan co-treated with Drugs, Chinese Herbal] results in increased expression of DNM1L protein modified form] (PMID 34089567)
- [Endosulfan co-treated with Drugs, Chinese Herbal] results in increased expression of CREB1 protein modified form (PMID 34089567)
- naphthol AS-E phosphate inhibits the reaction [[Endosulfan co-treated with Drugs, Chinese Herbal] results in increased expression of CREB1 protein modified form] (PMID 34089567)
- Drugs, Chinese Herbal inhibits the reaction [Endosulfan results in decreased expression of DNM1L protein modified form] (PMID 34089567)
- [Endosulfan co-treated with Drugs, Chinese Herbal] results in increased expression of DNM1L protein modified form (PMID 34089567)
- naphthol AS-E phosphate inhibits the reaction [[Endosulfan co-treated with Drugs, Chinese Herbal] results in increased expression of DNM1L protein modified form] (PMID 34089567)
- [o,p'-DDT co-treated with Dichlorodiphenyl Dichloroethylene co-treated with Methoxychlor co-treated with Endosulfan co-treated with DDT] results in increased activity of ESR1 protein (PMID 9860891)
- [o,p'-DDT co-treated with Dichlorodiphenyl Dichloroethylene co-treated with Methoxychlor co-treated with Endosulfan co-treated with DDT] results in increased activity of ESR2 protein (PMID 9860891)
- Vitamin E inhibits the reaction [Endosulfan results in increased activity of GPX1 protein] (PMID 15337585)
- [Endosulfan co-treated with Glyphosate] results in increased expression of HOXA10 protein (PMID 31550491)
- 2-(4-morpholinyl)-8-phenyl-4H-1-benzopyran-4-one inhibits the reaction [Endosulfan results in increased phosphorylation of MAPK1 protein] (PMID 15531431)
- Fulvestrant inhibits the reaction [Endosulfan results in increased phosphorylation of MAPK1 protein] (PMID 15531431)
- 2-(4-morpholinyl)-8-phenyl-4H-1-benzopyran-4-one inhibits the reaction [Endosulfan results in increased phosphorylation of MAPK3 protein] (PMID 15531431)
- Fulvestrant inhibits the reaction [Endosulfan results in increased phosphorylation of MAPK3 protein] (PMID 15531431)
- [Buthionine Sulfoximine co-treated with Endosulfan] results in increased expression of NQO1 mRNA (PMID 22146149)
- [Endosulfan co-treated with Glyphosate] results in increased expression of PGR protein (PMID 31550491)
- [Ascorbic Acid co-treated with Vitamin E] inhibits the reaction [Endosulfan results in increased activity of PLAT protein] (PMID 21804306)
- Endosulfan results in increased cleavage of and results in increased activity of PRKCD protein (PMID 30796443)
- Nifedipine inhibits the reaction [Endosulfan results in increased secretion of PRL protein] (PMID 15811834, 17174995)
- Ascorbic Acid promotes the reaction [Vitamin E inhibits the reaction [Endosulfan results in increased activity of SERPINE1 protein]] (PMID 21804306)
- Vitamin E inhibits the reaction [Endosulfan results in increased activity of SERPINE1 protein] (PMID 21804306)
- Endosulfan inhibits the reaction [SLC6A3 protein affects the export of Dopamine] (PMID 19479021)

Effects on cell and tissue processes:
- Endosulfan results in decreased activation of protein kinase A activity, in Leydig Cells, Cell Line (PMID 34089567)
- benzoylcarbonyl-aspartyl-glutamyl-valyl-aspartyl-fluoromethyl ketone promotes the reaction [Endosulfan results in increased apoptotic process], in Dopaminergic Neurons, Cell Line (PMID 30796443)
- benzoylcarbonyl-valyl-aspartyl-valyl-alanyl-aspartyl-fluoromethyl ketone promotes the reaction [Endosulfan results in increased apoptotic process], in Dopaminergic Neurons, Cell Line (PMID 30796443)
- Endosulfan affects calcium ion homeostasis, in Cerebral Cortex, Microsomes (PMID 30056177)
- Endosulfan affects cell death, in Hepatocytes, Cells, Cultured (PMID 29391264)
- Endosulfan affects cell death, in Kidney Tubules, Proximal, Epithelial Cells, Cells, Cultured (PMID 29391264)
- Endosulfan affects cell death, in Myocytes, Cardiac, Cells, Cultured (PMID 29391264)
- Endosulfan affects cellular calcium ion homeostasis, in PC12 Cells (PMID 26187449)
- Endosulfan results in decreased cellular metabolic process, in Cerebral Cortex, Neurons, Cells, Cultured (PMID 38599286)
- Endosulfan affects DNA methylation on cytosine within a CG sequence, in Uterus (PMID 35114330)
- [Endosulfan affects DNA methylation on cytosine within a CG sequence] which affects the methylation of HOXA10 protein, in Uterus (PMID 35114330)
- Endosulfan results in decreased embryo implantation, in Uterus (PMID 25486513)
- Endosulfan affects glutathione metabolic process, in Neocortex (PMID 27092634)
- Endosulfan affects glutathione metabolic process, in Hippocampus (PMID 27092634)
- [Endosulfan affects glutathione metabolic process] which results in decreased abundance of Glutathione, in Neocortex (PMID 27092634)
- [Endosulfan affects glutathione metabolic process] which results in decreased abundance of Glutathione, in Hippocampus (PMID 27092634)
- Endosulfan results in increased lipid oxidation, in Neocortex (PMID 27092634)
- Endosulfan results in increased lipid oxidation, in Hippocampus (PMID 27092634)
- [Endosulfan results in increased lipid oxidation] which results in increased abundance of 4-hydroxy-2-nonenal, in Neocortex (PMID 27092634)
- [Endosulfan results in increased lipid oxidation] which results in increased abundance of 4-hydroxy-2-nonenal, in Hippocampus (PMID 27092634)
- [Endosulfan results in increased lipid oxidation] which results in increased abundance of Malondialdehyde, in Neocortex (PMID 27092634)
- [Endosulfan results in increased lipid oxidation] which results in increased abundance of Malondialdehyde, in Hippocampus (PMID 27092634)
- Endosulfan results in increased mammary duct terminal end bud growth, in Mammary Glands, Animal (PMID 28935589)
- Endosulfan results in increased mammary gland alveolus development, in Mammary Glands, Animal (PMID 28935589)
- Endosulfan results in decreased maternal process involved in female pregnancy, in Myometrium (PMID 31029737)
- [Endosulfan results in decreased maternal process involved in female pregnancy] which results in decreased expression of HOXA10 protein, in Myometrium (PMID 31029737)
- [Endosulfan results in decreased maternal process involved in female pregnancy] which results in decreased expression of MKI67 protein, in Myometrium (PMID 31029737)
- [Endosulfan results in decreased maternal process involved in female pregnancy] which results in decreased expression of WNT7A protein, in Myometrium (PMID 31029737)
- [Endosulfan results in decreased maternal process involved in female pregnancy] which results in increased uterus morphogenesis, in Myometrium (PMID 31029737)
- [[Endosulfan results in decreased maternal process involved in female pregnancy] which results in increased uterus morphogenesis] which results in increased negative regulation of angiogenesis, in Myometrium (PMID 31029737)
- [[Endosulfan results in decreased maternal process involved in female pregnancy] which results in increased uterus morphogenesis] which results in increased negative regulation of collagen fibril organization, in Myometrium (PMID 31029737)
- [[Endosulfan results in decreased maternal process involved in female pregnancy] which results in increased uterus morphogenesis] which results in increased negative regulation of smooth muscle cell proliferation, in Myometrium (PMID 31029737)
- Endosulfan results in increased negative regulation of cell population proliferation, in Leydig Cells, Cell Line (PMID 34089567)
- Drugs, Chinese Herbal inhibits the reaction [Endosulfan results in increased negative regulation of mitochondrion organization], in Leydig Cells, Cell Line, Mitochondria (PMID 34089567)
- Endosulfan results in increased negative regulation of mitochondrion organization, in Leydig Cells, Cell Line, Mitochondria (PMID 34089567)
- CREB1 protein inhibits the reaction [Endosulfan results in increased negative regulation of testosterone secretion], in Leydig Cells, Cell Line (PMID 34089567)
- Drugs, Chinese Herbal inhibits the reaction [Endosulfan results in increased negative regulation of testosterone secretion], in Leydig Cells, Cell Line (PMID 34089567)
- Endosulfan results in increased negative regulation of testosterone secretion, in Leydig Cells, Cell Line (PMID 34089567)
- Endosulfan results in increased negative regulation of voltage-gated calcium channel activity, in PC12 Cells (PMID 24913802, 26187449)
- Endosulfan results in increased positive regulation of autophagosome assembly, in Dopaminergic Neurons, Cell Line (PMID 30796443)
- Endosulfan results in increased positive regulation of autophagy, in Dopaminergic Neurons, Cell Line (PMID 30796443)
- Endosulfan results in decreased positive regulation of cell population proliferation, in Endometrium, Stromal Cells (PMID 25486513)
- Endosulfan results in increased positive regulation of collagen fibril organization, in Mammary Glands, Animal (PMID 28935589)
- Endosulfan results in increased positive regulation of cysteine-type endopeptidase activity involved in apoptotic signaling pathway, in Dopaminergic Neurons, Cell Line (PMID 30796443)
- Wortmannin promotes the reaction [Endosulfan results in increased positive regulation of cysteine-type endopeptidase activity involved in apoptotic signaling pathway], in Dopaminergic Neurons, Cell Line (PMID 30796443)
- Endosulfan results in decreased positive regulation of estradiol secretion, in Mammary Glands, Animal (PMID 28935589)
- Endosulfan results in increased positive regulation of gamma-aminobutyric acid secretion, in Cerebellum (PMID 28975519)
- Endosulfan results in increased positive regulation of maternal process involved in parturition, in Myometrium (PMID 31029737)
- [Endosulfan results in increased positive regulation of maternal process involved in parturition] which results in increased expression of GJA1 mRNA, in Myometrium (PMID 31029737)
- [Endosulfan results in increased positive regulation of maternal process involved in parturition] which results in increased expression of OXTR mRNA, in Myometrium (PMID 31029737)
- [Endosulfan results in increased positive regulation of maternal process involved in parturition] which results in increased expression of PTGFR mRNA, in Myometrium (PMID 31029737)
- Endosulfan results in increased positive regulation of neuron death, in Brain (PMID 27092634)
- Endosulfan results in increased positive regulation of organ growth, in Mammary Glands, Animal (PMID 28935589)
- Endosulfan results in increased positive regulation of reactive oxygen species biosynthetic process, in Neocortex (PMID 27092634)
- Endosulfan results in increased positive regulation of reactive oxygen species biosynthetic process, in Hippocampus (PMID 27092634)
- Endosulfan results in increased positive regulation of reactive oxygen species biosynthetic process, in Cerebellum (PMID 27092634)
- Endosulfan results in increased positive regulation of reactive oxygen species biosynthetic process, in Leydig Cells, Cell Line, Mitochondria (PMID 34089567)
- Endosulfan inhibits the reaction [3,5-dihydroxyphenylglycine results in increased positive regulation of translation], in Hippocampus (PMID 35137321)
- Endosulfan results in increased protein oxidation, in Neocortex (PMID 27092634)
- Endosulfan results in increased protein oxidation, in Hippocampus (PMID 27092634)
- Endosulfan results in increased protein oxidation, in Cerebellum (PMID 27092634)
- Endosulfan affects reproductive process, in Uterus (PMID 31550491)
- Endosulfan results in decreased spike train, in Brain, Neurons (PMID 29432603)
- Endosulfan affects transmission of nerve impulse, in Cerebral Cortex, Neurons, Cells, Cultured (PMID 38599286)
- Endosulfan results in decreased uterine gland development, in Uterus (PMID 26911934)
